IHH (Indian hedgehog)
Signalling relations curated in SPIKE. Organism: Homo sapiens.

- Downstream: IHH inhibits (-) PTCH1 by physical interaction [Stecca 2010, PMID 20083481]
- Interacts with: PTCH1 [PMID 9811851]; PTCH2 [PMID 9811851]